MNXR117239: reaction in the MetaNetX namespace

Reaction: 4alpha-carboxy-stigmasta-7,24(24(1))-dien-3beta-ol + 2 an oxidized b-type cytochrome + H2O = 4alpha-formyl-stigmasta-7,24(24(1))-dien-3beta-ol + 2 a reduced b-type cytochrome + O2
Not balanced or not checked.
Compounds:
- 4alpha-carboxy-stigmasta-7,24(24(1))-dien-3beta-ol (MNXM10250; chebi:142919), C30H47O3, charge -1, SMILES C/C=C(/CC[C@@H](C)[C@H]1CC[C@H]2C3=CC[C@H]4[C@H](C(=O)[O-])[C@@H](O)CC[C@]4(C)[C@H]3CC[C@]12C)C(C)C
- an oxidized b-type cytochrome (MNXM726594; metacycM:Cytochromes-B-Oxidized), C34H30FeN4O4*, charge -1, SMILES [*][Fe-]123N4C5=CC6=[N+]1C(=CC1=C(C=C)C(C)=C(C=C7C(C)=C(CCC(=O)[O-])C(=[N+]72)C=C4C(CCC(=O)[O-])=C5C)N13)C(C)=C6C=C
- H2O (WATER; mnx:WATER), H2O, charge 0, SMILES [H]O[H]
- 4alpha-formyl-stigmasta-7,24(24(1))-dien-3beta-ol (MNXM10257; chebi:142929), C30H48O2, charge 0, SMILES C/C=C(/CC[C@@H](C)[C@H]1CC[C@H]2C3=CC[C@H]4[C@H](C=O)[C@@H](O)CC[C@]4(C)[C@H]3CC[C@]12C)C(C)C
- a reduced b-type cytochrome (MNXM726611; metacycM:Cytochromes-B-Reduced), C34H30FeN4O4*, charge -2, SMILES [*][Fe-2]123N4C5=CC6=[N+]1C(=CC1=C(C=C)C(C)=C(C=C7C(C)=C(CCC(=O)[O-])C(=[N+]72)C=C4C(CCC(=O)[O-])=C5C)N13)C(C)=C6C=C
- O2 (MNXM735438; chebi:15379), O2, charge 0, SMILES O=O

The same reaction in each source database:
- MetaCyc RXN-11937: (24Z)-4alpha-formyl-stigmasta-7,24(241)-dien-3beta-ol + 2 a ferrocytochrome b5 + dioxygen + H+ => (24Z)-4alpha-carboxy-stigmasta-7,24(241)-dien-3beta-ol + 2 a ferricytochrome b5 + H2O
